Ortholog: centrosomal AT-AC splicing factor
KEGG ortholog K26160
Symbol: CENATAC

[Diseases]
- Mosaic variegated aneuploidy syndrome (H01288)

[Functional classification]
- KEGG Orthology (KO) > Brite Hierarchies > Protein families: genetic information processing > Spliceosome
- KEGG Orthology (KO) > Brite Hierarchies > Protein families: genetic information processing > Chromosome and associated proteins
- Spliceosome > Other splicing related proteins > Minor spliceosome components > Minor spliceosome associated proteins
- Chromosome and associated proteins > Eukaryotic type > Centrosome formation proteins > Centrosome duplication proteins > Regulators of centriole replication

[Genes in model organisms]
- Homo sapiens (human): CENATAC
- Mus musculus (house mouse): Cenatac
- Arabidopsis thaliana (thale cress): TTL
- Rattus norvegicus (rat): Cenatac
- Danio rerio (zebrafish): cenatac
- Oryza sativa japonica (Japanese rice): 4347515

[References]
- Wang T et al. CCDC84 Acetylation Oscillation Regulates Centrosome Duplication by Modulating HsSAS-6 Degradation. Cell Rep 29:2078-2091.e5 (2019) PMID:31722219
